Organism: Bacillus thuringiensis subsp. konkukian (strain 97-27)

Sub-pathway: 1,4-dihydroxy-2-naphthoate from chorismate
Step 2 of 7: 2-succinyl-5-enolpyruvyl-6-hydroxy-3-cyclohexene-1-carboxylate synthase, gene menD (BT9727_4588), UniProt Q6HC26, EC 2.2.1.9
  isochorismate + 2-oxoglutarate + H(+) = 5-enolpyruvoyl-6-hydroxy-2-succinyl-cyclohex-3-ene-1-carboxylate + CO2 [RHEA:25593]
  Cofactors: Mg(2+), Mn(2+), thiamine diphosphate
  Function: Catalyzes the thiamine diphosphate-dependent decarboxylation of 2-oxoglutarate and the subsequent addition of the resulting succinic semialdehyde-thiamine pyrophosphate anion to isochorismate to yield 2-succinyl-5-enolpyruvyl-6-hydroxy-3-cyclohexene-1-carboxylate (SEPHCHC).
  Evidence for the pathway: by sequence model
Step 5 of 7: 2-succinylbenzoate--CoA ligase, gene menE (BT9727_4585), UniProt Q6HC29, EC 6.2.1.26
  2-succinylbenzoate + ATP + CoA = 2-succinylbenzoyl-CoA + AMP + diphosphate [RHEA:17009]
  Evidence for the pathway: by sequence model

Pathway: 1,4-dihydroxy-2-naphthoate biosynthesis (quinol/quinone metabolism) in Bacillus thuringiensis subsp. konkukian (strain 97-27).
